One subsystem of iEC1344_C, a genome-scale metabolic model of Escherichia coli C: 1 reaction and 1 gene.
The model file names no subsystems; reactions are grouped by the subsystem or pathway that their identifiers have in BiGG, VMH, KEGG or MetaCyc, so a group may be only a fragment of its pathway.

1. 3 4 dihydroxyphenylacetate 2 3 dioxygenase, EC 1.13.11.15
   3-4-Dihydroxyphenylacetate + O2 => 2-Hydroxy-5-carboxymethylmuconate-Semialdehyde + H+  (cytosol)
   Genes: locus_3019
   Rhea 15635, 15633; KEGG R03303; MetaNetX MNXR94835

Subsystem: 4 hydroxyphenylacetate catabolism